Man8-GlcNAc2-protein-A123B12 (cpd36821) in ModelSEED biochemistry

formula C68H113N4O52R2, charge 1; SMILES *[NH2+][C@@H](CC(=O)N[C@@H]1O[C@H](CO)[C@@H](O[C@@H]2O[C@H](CO)[C@@H](O[C@@H]3O[C@H](CO[C@H]4O[C@H](CO[C@H]5O[C@H](CO)[C@@H](O)[C@H](O)[C@@H]5O[C@H]5O[C@H](CO)[C@@H](O)[C@H](O)[C@@H]5O)[C@@H](O)[C@H](O[C@H]5O[C@H](CO)[C@@H](O)[C@H](O)[C@@H]5O[C@H]5O[C@H](CO)[C@@H](O)[C@H](O)[C@@H]5O)[C@@H]4O)[C@@H](O)[C@H](O[C@H]4O[C@H](CO)[C@@H](O)[C@H](O)[C@@H]4O[C@H]4O[C@H](CO)[C@@H](O)[C@H](O)[C@@H]4O)[C@@H]3O)[C@H](O)[C@H]2NC(C)=O)[C@H](O)[C@H]1NC(C)=O)C(*)=O

Synonyms: (GlcNAc)2 (Man)8 (Asn)1; Man8(GlcNAc)2-[protein] (isomer 8A1,2,3B1,2); N(4)-{alpha-D-mannopyranosyl-(1->2)-alpha-D-mannopyranosyl-(1->3)-[alpha-D-mannopyranosyl-(1->2)-alpha-D-mannopyranosyl-(1->3)-[alpha-D-mannopyranosyl-(1->2)-alpha-D-mannopyranosyl-(1->6)]-alpha-D-mannopyranosyl-(1->6)]-beta-D-mannopyranosyl-(1->4)-2-acetamido-2-deoxy-beta-D-glucopyranosyl-(1->4)-2-acetamido-N-L-beta-aspartyl-2-deoxy-beta-D-glucopyranosyl}-L-asparagine residue; N-{alpha-D-Man-(1->2)-alpha-D-Man-(1->3)-[alpha-D-Man-(1->2)-alpha-D-Man-(1->3)-[alpha-D-Man-(1->2)-alpha-D-Man-(1->6)]-alpha-D-Man-(1->6)]-beta-D-Man-(1->4)-beta-D-GlcNAc-(1->4)-beta-D-GlcNAc}-Asn residue; a [(mannosyl)8(N-acetylglucosaminyl)2]-L-asparaginyl-[protein] (isomer 8A1,2,3B1,2); an alpha-D-Man-(1->2)-alpha-D-Man-(1->3)-[alpha-D-Man-(1->2)-alpha-D-Man-(1->3)-[alpha-D-Man-(1->2)-alpha-D-Man-(1->6)]-alpha-D-Man-(1->6)]-beta-D-Man-(1->4)-beta-D-GlcNAc-(1->4)-beta-D-GlcNAc-N-Asn-[protein]

MetaCyc Man8-GlcNAc2-protein-A123B12; ChEBI 60627

Formed in:
- H2O + GlcMan9GlcNAc2-proteins <=> Glcalpha1-3Man + Man8-GlcNAc2-protein-A123B12 (rxn42687, EC 3.2.1.130)
- H2O + Man9GlcNAc2-proteins <=> beta-D-Mannose + Man8-GlcNAc2-protein-A123B12 (rxn47475)
Consumed in:
- H2O + Man8-GlcNAc2-protein-A123B12 <=> beta-D-Mannose + Man7GlcNAc2-protein-A123B2 (rxn41872)
- H2O + Man8-GlcNAc2-protein-A123B12 <=> beta-D-Mannose + Man7GlcNAc2-protein-A12B12 (rxn43318)